(5S)-6-Hydroxy-5-isopropenyl-2-methylhexanoate (cpd08274) in ModelSEED biochemistry

formula C10H17O3, charge -1, mass 185.0; SMILES C=C(C)[C@H](CO)CCC(C)C(=O)[O-]; InChIKey QJXGZJIBSSFJPK-GKAPJAKFSA-M

KEGG C11420

Formed in:
- (3S,6S)-6-Isopropenyl-3-methyl-2-oxo-oxepanone => (5S)-6-Hydroxy-5-isopropenyl-2-methylhexanoate (rxn04259, EC 3.1.1.83)
- H2O + (3S,6S)-6-Isopropenyl-3-methyl-2-oxo-oxepanone => H+ + (5S)-6-Hydroxy-5-isopropenyl-2-methylhexanoate (rxn39708)